Organism: Halorubrum lacusprofundi (strain ATCC 49239 / DSM 5036 / JCM 8891 / ACAM 34)

Sub-pathway: adenosylcobalamin from cob(II)yrinate a,c-diamide
Step 7 of 7: Adenosylcobinamide-GDP ribazoletransferase, gene cobS (Hlac_0233), UniProt B9LRL5, EC 2.7.8.26
  alpha-ribazole + adenosylcob(III)inamide-GDP = adenosylcob(III)alamin + GMP + H(+) [RHEA:16049]
  alpha-ribazole 5'-phosphate + adenosylcob(III)inamide-GDP = adenosylcob(III)alamin 5'-phosphate + GMP + H(+) [RHEA:23560]
  Cofactors: Mg(2+)
  Location: Cell membrane; Multi-pass membrane protein
  Function: Joins adenosylcobinamide-GDP and alpha-ribazole to generate adenosylcobalamin (Ado-cobalamin). Also synthesizes adenosylcobalamin 5'-phosphate from adenosylcobinamide-GDP and alpha-ribazole 5'-phosphate.
  Evidence for the pathway: by sequence model

Pathway: adenosylcobalamin biosynthesis (cofactor biosynthesis) in Halorubrum lacusprofundi (strain ATCC 49239 / DSM 5036 / JCM 8891 / ACAM 34).
